Curated chemical-gene interactions, Comparative Toxicogenomics Database
Organism: Mus musculus

The compound results in decreased activity of protein:
- Adrb1 (PMID 19002953)

Interactions in context:
- [the compound binds to and results in decreased activity of ADRB1 protein] which results in decreased activity of Epinephrine (PMID 12010770)
- [the compound binds to and results in decreased activity of ADRB1 protein] which results in decreased activity of Norepinephrine (PMID 12010770)
- ADRB3 affects the susceptibility to the compound (PMID 11159692)

Compound: CGP 20712A (MeSH C049763)
